iECNA114_1301: Raffinose Metabolism
Organism: Escherichia coli NA114
1 reaction and 1 gene.
The model file names no subsystems; reactions are grouped by the subsystem or pathway that their identifiers have in BiGG, VMH, KEGG or MetaCyc, so a group may be only a fragment of its pathway.

1. Raffinose hydrolyzing enzyme (RAFH), EC 3.2.1.26
   H2O + Raffinose C18H32O16 → D-Fructose + Melibiose  (cytosol)
   Genes: ECNA114_2812